Pathway figure: Schematic diagram of the Notch signaling pathway
Paper: Mathematical models for the Notch and Wnt signaling pathways and the crosstalk between them during somitogenesis. Hong-yan Wang, et al. Theor Biol Med Model. 2013;10:27-27. PMC3648501, F1
Text mining of the figure suggests these Homo sapiens genes: NOTCH2, NOC2L, NOTCH4, NOTCH3, DLL1, NOTCH1, RBPJ

Caption: Schematic diagram of the Notch signaling pathway. The diagram was created using CellDesigner. The light green rectangle represents protein; the bottle green parallelogram represents mRNA; the white rectangle that contains a light green rectangle represents a complex; ∅ represents the resultant of a degradation reaction or reactant of a combination reaction. The arrow represents the reaction.
